Organism: Brucella abortus (strain S19)

Member: GTP 3',8-cyclase, gene moaA (BAbS19_I09090), UniProt B2S5I1, EC 4.1.99.22
  GTP + AH2 + S-adenosyl-L-methionine = (8S)-3',8-cyclo-7,8-dihydroguanosine 5'-triphosphate + 5'-deoxyadenosine + L-methionine + A + H(+) [RHEA:49576]
  Cofactors: [4Fe-4S] cluster
  Function: Catalyzes the cyclization of GTP to (8S)-3',8-cyclo-7,8-dihydroguanosine 5'-triphosphate.
  Evidence for the pathway: by sequence model
Member: Cyclic pyranopterin monophosphate synthase, gene moaC (BAbS19_I10820), UniProt B2S5Z2, EC 4.6.1.17
  (8S)-3',8-cyclo-7,8-dihydroguanosine 5'-triphosphate = cyclic pyranopterin phosphate + diphosphate [RHEA:49580]
  Evidence for the pathway: by sequence model

Pathway: molybdopterin biosynthesis (cofactor biosynthesis) in Brucella abortus (strain S19).
